Automatic matches of the figure's words to Mus musculus gene names (unchecked): Tap2, Tap1, pr, Tapr

Caption: Schematic view of MHC class I (MHC-I) pathways of antigen processing and presentation. Proteins in the cytosol engage the proteasome (1) and the peptides generated (2) are transported through the TAP1/2 transporter to the endoplasmic reticulum (ER). Partially folded MHC-I/β2-microgolobulin (β2m) complexes (3) are stabilized as part of the peptide loading complex (PLC) (4) where they may be retained in a peptide-receptive state. Once high affinity peptide is bound, the peptide/MHC-I (5) is released from the PLC and destined for the secretory pathway and the cell surface (6). Alternatively, partially folded MHC-I/β2m complexes (3) are stabilized by interaction with TAP-binding protein, related (TAPBPR) (7), loaded with peptide, released from TAPBPR (8), and the assembled MHC-I proceeds to the cell surface (9). Not illustrated are the peptide trimming enzymes (ERAAP or ERAP1/2) or the quality control UGGT1 interaction as described in the text.
Paper: The Role of Molecular Flexibility in Antigen Presentation and T Cell Receptor-Mediated Signaling. Kannan Natarajan, et al. Front Immunol. 2018;9:1657. PMC6056622, F1
Pathway figure: Schematic view of MHC class I (MHC-I) pathways of antigen processing and presentation
